Relations of Homo sapiens ABCB1 in HumanCyc, through Pathway Commons
The pairs below are inferred automatically from reactions and complexes. Any citations are for those, not for the pair itself.

ABCB1 catalyses a step that follows the step catalysed by CEPT1 [PMID 8898203, 10191259]; CHPT1 [PMID 8898203]; LPCAT1 [PMID 8898203]; LPCAT2 [PMID 8898203]; LPCAT3 [PMID 8898203]; LPCAT4 [PMID 8898203]; PISD [PMID 8898203]; PTDSS2 [PMID 8898203, 19014349]; SAMD8 [PMID 8898203]; SELENOI [PMID 8898203, 17132865]; SGMS1 [PMID 8898203, 17449912]; SGMS2 [PMID 8898203]; UGCG [PMID 8643456, 8898203].
ABCB1 controls transport of the chemical 1,2-diacyl-sn-glycero-3-phosphocholine(1+) [PMID 8898203]; beta-D-glucosyl-N-acylsphingosine [PMID 8898203]; phosphatidylethanolamine [PMID 8898203]; sphingomyelin d18:1(1+) [PMID 8898203]; xenobiotic [PMID 11934808].